Increase, Apoptosis
Key event 1365, AOP-Wiki

Level of organisation: Cellular
Upstream events: Increase, DNA double-strand breaks; Increase, DNA damage; Increase, Oxidative Stress; Increase, Mitochondrial dysfunction; Increase, Endoplasmic reticulum stress
Downstream events: Increase, Mortality; Decreased spermatogenesis; Occurrence, renal proximal tubular necrosis; increased，Vascular endothelial dysfunction

Part of:
- Excessive reactive oxygen species production leading to mortality (4) (AOP 330, as key event)
- Ionizing radiation leads to reduced reproduction in Eisenia fetida via reduced spermatogenesis and cocoon hatchability (AOP 444, as key event)
- Kidney failure induced by inhibition of mitochondrial electron transfer chain through apoptosis, inflammation and oxidative stress pathways (AOP 447, as key event)
- Nrf2 inhibition leading to vascular disrupting effects through activating apoptosis signal pathway and mitochondrial dysfunction (AOP 509, as key event)
- Calcineurin inhibitor induced nephrotoxicity leading to kidney failure (AOP 622, as key event)